Automatic matches of the figure's words to Homo sapiens gene names (unchecked): SCGB1D4, ARC, PLXNA3

Caption: Biosynthesis of G+. (A) The positions of Q and G+ in bacterial and archaeal tRNA, respectively. (B) The de novo biosynthetic pathway to Q and G+. The central boxed portion of the pathway is common in Archaea and Bacteria and occurs outside the context of the tRNA and leads to the formation of the modified base 7-cyano-7-deazaguanine (preQ0). Enzymes that are members of the tunneling-fold superfamily are GCYH-IA and IB, QueD, QueF, and QueF-L.
Paper: Crystal Structure of the Archaeosine Synthase QueF-Like – Insights into Amidino Transfer and tRNA Recognition by the Tunnel Fold. Xianghan Mei, et al. Proteins. ;85(1):103-116. PMC5167649, Figure 1
Pathway figure: Biosynthesis of G+
